Granzyme-mediated (GZMB) activation of pyroptosis (GSDME) (Human)
Organism: Homo sapiens
Type: Gene Ontology causal activity model

Activities in causal order:
1. wide pore channel activity, enabled by PRF1 [direct assay: PMID 20038786]
   input: GZMB [PMID 20038786]
   occurs in: plasma membrane [PMID 21037563]
   part of: protein transmembrane transport (part of protein import) [PMID 20038786]
   is causally upstream of, positive effect (+) step 2 (GZMB serine-type endopeptidase activity) [direct assay: PMID 20038786]
2. serine-type endopeptidase activity, enabled by GZMB [direct assay: PMID 31953257, PMID 32188940]
   input: GSDME [PMID 32188940]
   occurs in: cytoplasm [PMID 20038786]
   part of: protein maturation (part of granzyme-mediated programmed cell death signaling pathway) [PMID 31953257, PMID 32188940]
   directly positively regulates (+) step 3 (GSDME wide pore channel activity) [direct assay: PMID 32188940]
3. wide pore channel activity, enabled by GSDME [direct assay: PMID 32188940]
   part of: pyroptotic cell death (part of positive regulation of immune response to tumor cell) [PMID 32188940]
   directly positively regulates (+) step 4 (NINJ1 membrane destabilizing activity) [direct assay: PMID 32188940]
4. membrane destabilizing activity, enabled by NINJ1 [direct assay: PMID 33472215, PMID 36468682, PMID 37196676, PMID 37198476]
   occurs in: plasma membrane [PMID 37198476]
   part of: pyroptotic cell death [PMID 37198476, PMID 38614101]

Gene products: GSDME, GZMB, NINJ1, PRF1